SynGO synapse annotation of Prkar1b
Organism: Mus musculus
Type: Gene Ontology causal activity model
Rationale: A knockout mouse line for PKA R1 beta is used to study its role in synaptic plasticity. It is shown that long term depression (LTD) at the schaffer collaterals is severely reduced in this mouse line. This demonstrates a role for R1 beta in LTD. LTD is a postsynaptic process, requiring the endocytosis of AMPA receptors (Beattie et. al.). The exact mechanisms by which PKAs act in LTD is not understood, but requires phosphorylation of GluR1 (Man et.al.).. Experimental description: Generation of Mutant Mice. The targeting of embryonic stem cells and the establishment of chimeras carrying the RIP3 mutation have been described(18). Three of the four REK2-derived cell lines and one of the four D3-derived cell lines that produced fertile chimeras contributed to the germline.Mouse genotypes were determined by Southern blot.

Annotated activities:
1. activity of Prkar1b [field potential recording, knockout: PMID 7568030]
   part of: modulation of chemical synaptic transmission (occurs in Schaffer collateral - CA1 synapse) [PMID 7568030]

2. activity of Prkar1b [field potential recording, knockout: PMID 7568030]
   part of: modulation of chemical synaptic transmission (occurs in glutamatergic synapse (part of hippocampal formation)) [PMID 7568030]

Gene products: Prkar1b